MNXR170793: reaction in the MetaNetX namespace

Reaction: oxidized [electron-transfer flavoprotein] + 2 cob(I)yrinate a,c diamide-[corrinoid adenosyltransferase] = reduced [electron-transfer flavoprotein] + 2 cob(II)yrinate a,c diamide-[corrinoid adenosyltransferase]
Not balanced or not checked.
Compounds:
- oxidized [electron-transfer flavoprotein] (MNXM1090203; rheaG:10685)
- cob(I)yrinate a,c diamide-[corrinoid adenosyltransferase] (MNXM1090958; rheaG:14746)
- reduced [electron-transfer flavoprotein] (MNXM1090204; rheaG:10686)
- cob(II)yrinate a,c diamide-[corrinoid adenosyltransferase] (MNXM1090957; rheaG:14745)

The same reaction in each source database:
- Rhea 56804: 2 cob(II)yrinate a,c diamide-[corrinoid adenosyltransferase] + reduced [electron-transfer flavoprotein] = 2 cob(I)yrinate a,c diamide-[corrinoid adenosyltransferase] + oxidized [electron-transfer flavoprotein] + 3 H(+)
